Organism: Homo sapiens

Steps in order:

Step 1. 2 superoxide + 2 H+ → hydrogen peroxide + oxygen
Inputs: 2 superoxide + 2 H+
Outputs: O2 + hydrogen peroxide
Location: cytosol
Catalysed by: Superoxide dismutase [Cu-Zn] (SOD1) [cytoplasm] | superoxide dismutase (Cu-Zn) (HS17005-MONOMER) | EC-SOD (SOD3) [proteinaceous extracellular matrix] | Superoxide dismutase [Mn], mitochondrial (SOD2) [mitochondrion] (EC 1.15.1.1)
Next: step 2

Step 2. 2 hydrogen peroxide → 2 H2O + oxygen
Inputs: 2 hydrogen peroxide
Outputs: O2 + 2 H2O
Location: cytosol
Catalysed by: catalase | TRP (TYRP1) [membrane] (EC 1.11.1.6)
Where:
  catalase = complex of 4 catalase monomer
Evidence (PubMed): 10666617, 12872997

Participating genes (6): CAT, HS17005-MONOMER, SOD1, SOD2, SOD3, TYRP1

These steps make up the pathway: superoxide radicals degradation
HumanCyc (Pathway Commons 12) DETOX1-PWY